Reaction catalysed:
- ATP + H2O + lipid A-core oligosaccharideSide 1 = ADP + phosphate + lipid A-core oligosaccharideSide 2

Swiss-Prot proteins (106 in 105 organisms):
- Acinetobacter baylyi (strain ATCC 33305 / BD413 / ADP1): msbA (Q6F9X0)
- Albidiferax ferrireducens (strain ATCC BAA-621 / DSM 15236 / T118) (Rhodoferax ferrireducens): msbA (Q21WN9)
- Alcanivorax borkumensis (strain ATCC 700651 / DSM 11573 / NCIMB 13689 / SK2): msbA (Q0VQP5)
- Aliivibrio fischeri (strain ATCC 700601 / ES114) (Vibrio fischeri): msbA (Q5E0F2)
- Alkalilimnicola ehrlichii (strain ATCC BAA-1101 / DSM 17681 / MLHE-1): msbA (Q0A4U4)
- Aromatoleum aromaticum (strain DSM 19018 / LMG 30748 / EbN1) (Azoarcus sp. (strain EbN1)): msbA (Q5P2S7)
- Blochmanniella floridana: msbA (Q7VR44)
- Blochmanniella pennsylvanica (strain BPEN): msbA (Q492S9)
- Bordetella avium (strain 197N): msbA (Q2KYS6)
- Bordetella bronchiseptica (strain ATCC BAA-588 / NCTC 13252 / RB50) (Alcaligenes bronchisepticus): msbA (Q7WH20)
- Bordetella parapertussis (strain 12822 / ATCC BAA-587 / NCTC 13253): msbA (Q7W9N7)
- Bordetella pertussis (strain Tohama I / ATCC BAA-589 / NCTC 13251): msbA (Q7VWD8)
- Burkholderia lata (strain ATCC 17760 / DSM 23089 / LMG 22485 / NCIMB 9086 / R18194 / 383): msbA (Q39E73)
- Burkholderia mallei (strain ATCC 23344): msbA (Q62IG3)
- Burkholderia orbicola (strain AU 1054): msbA (Q1BUV6)
- Burkholderia pseudomallei (strain 1710b): msbA (Q3JUI6)
- Burkholderia pseudomallei (strain K96243): msbA (Q63VX7)
- Burkholderia thailandensis (strain ATCC 700388 / DSM 13276 / CCUG 48851 / CIP 106301 / E264): msbA (Q2SZW0)
- Chromobacterium violaceum (strain ATCC 12472 / DSM 30191 / JCM 1249 / CCUG 213 / NBRC 12614 / NCIMB 9131 / NCTC 9757 / MK): msbA (Q7NZU6)
- Chromohalobacter israelensis (strain ATCC BAA-138 / DSM 3043 / CIP 106854 / NCIMB 13768 / 1H11) (Chromohalobacter salexigens): msbA (Q1QX69)
- Colwellia psychrerythraea (strain 34H / ATCC BAA-681) (Vibrio psychroerythus): msbA1 (Q483B6), msbA2 (Q480N3)
- Coxiella burnetii (strain RSA 493 / Nine Mile phase I): msbA (Q83D84)
- Cupriavidus metallidurans (strain ATCC 43123 / DSM 2839 / NBRC 102507 / CH34) (Ralstonia metallidurans): msbA (Q1LQD3)
- Cupriavidus pinatubonensis (strain JMP 134 / LMG 1197) (Cupriavidus necator (strain JMP 134)): msbA (Q46Y89)
- Dechloromonas aromatica (strain RCB): msbA (Q47JR8)
- Desulfotalea psychrophila (strain LSv54 / DSM 12343): msbA (Q6AJW3)
- Escherichia coli (strain K12): msbA (P60752)
- Escherichia coli (strain UTI89 / UPEC): msbA (Q1RDU4)
- Escherichia coli O157:H7: msbA (P60753)
- Escherichia coli O6:H1 (strain CFT073 / ATCC 700928 / UPEC): msbA (Q8FJB1)
- Escherichia coli O6:K15:H31 (strain 536 / UPEC): msbA (Q0TJD9)
- Francisella novicida: msbA (Q47908)
- Francisella tularensis subsp. holarctica (strain LVS): msbA (Q2A1U9)
- Francisella tularensis subsp. holarctica (strain OSU18): msbA (Q0BKJ3)
- Francisella tularensis subsp. tularensis (strain FSC 198): msbA (Q14JW6)
- Francisella tularensis subsp. tularensis (strain SCHU S4 / Schu 4): msbA (Q5NIG3)
- Haemophilus ducreyi (strain 35000HP / ATCC 700724): msbA (Q7VL52)
- Haemophilus influenzae (strain 86-028NP): msbA (Q4QPI4)
- Haemophilus influenzae (strain ATCC 51907 / DSM 11121 / KW20 / Rd): msbA (P44407)
- Hahella chejuensis (strain KCTC 2396): msbA (Q2SIN5)
- Histophilus somni (strain 129Pt) (Haemophilus somnus): msbA (Q0I4C5)
- Hydrogenovibrio crunogenus (strain DSM 25203 / XCL-2) (Thiomicrospira crunogena): msbA (Q31FG2)
- Idiomarina loihiensis (strain ATCC BAA-735 / DSM 15497 / L2-TR): msbA (Q5QU36)
- Legionella pneumophila (strain Lens): msbA (Q5WVN2)
- Legionella pneumophila (strain Paris): msbA (Q5X498)
- Legionella pneumophila subsp. pneumophila (strain Philadelphia 1 / ATCC 33152 / DSM 7513): msbA (Q5ZUH9)
- Mannheimia succiniciproducens (strain KCTC 0769BP / MBEL55E): msbA (Q65U21)
- Methylobacillus flagellatus (strain ATCC 51484 / DSM 6875 / VKM B-1610 / KT): msbA (Q1GZI0)
- Methylococcus capsulatus (strain ATCC 33009 / NCIMB 11132 / Bath): msbA (Q60AA3)
- Neisseria gonorrhoeae (strain ATCC 700825 / FA 1090): msbA (Q5F4X8)
- Neisseria meningitidis serogroup A / serotype 4A (strain DSM 15465 / Z2491): msbA (Q9JW59)
- Neisseria meningitidis serogroup B (strain ATCC BAA-335 / MC58): msbA (Q9JXR3)
- Nitrosococcus oceani (strain ATCC 19707 / BCRC 17464 / JCM 30415 / NCIMB 11848 / C-107): msbA (Q3J7R8)
- Paraburkholderia xenovorans (strain LB400): msbA (Q142P6)
- Pasteurella multocida (strain Pm70): msbA (Q9CMG7)
- Pectobacterium atrosepticum (strain SCRI 1043 / ATCC BAA-672) (Erwinia carotovora subsp. atroseptica): msbA (Q6D437)
- Photobacterium profundum (strain SS9): msbA (Q6LPK6)
- Photorhabdus laumondii subsp. laumondii (strain DSM 15139 / CIP 105565 / TT01) (Photorhabdus luminescens subsp. laumondii): msbA (Q7N6C6)
- Polaromonas sp. (strain JS666 / ATCC BAA-500): msbA (Q12C33)
- Pseudoalteromonas atlantica (strain T6c / ATCC BAA-1087): msbA (Q15UY7)
- Pseudoalteromonas translucida (strain TAC 125): msbA (Q3IGX5)
- Pseudomonas aeruginosa (strain ATCC 15692 / DSM 22644 / CIP 104116 / JCM 14847 / LMG 12228 / 1C / PRS 101 / PAO1): msbA (Q9HUG8)
- Pseudomonas fluorescens (strain ATCC BAA-477 / NRRL B-23932 / Pf-5): msbA (Q4KJB2)
- Pseudomonas fluorescens (strain Pf0-1): msbA (Q3KJ31)
- Pseudomonas putida (strain ATCC 47054 / DSM 6125 / CFBP 8728 / NCIMB 11950 / KT2440): msbA (Q88D92)
- Pseudomonas savastanoi pv. phaseolicola (strain 1448A / Race 6) (Pseudomonas syringae pv. phaseolicola (strain 1448A / Race 6)): msbA (Q48P40)
- Pseudomonas syringae pv. syringae (strain B728a): msbA (Q4ZZ16)
- Pseudomonas syringae pv. tomato (strain ATCC BAA-871 / DC3000): msbA (Q87VF3)
- Psychrobacter arcticus (strain DSM 17307 / VKM B-2377 / 273-4): msbA (Q4FS42)
- Psychrobacter cryohalolentis (strain ATCC BAA-1226 / DSM 17306 / VKM B-2378 / K5): msbA (Q1QBW0)
- Ralstonia nicotianae (strain ATCC BAA-1114 / GMI1000) (Ralstonia solanacearum): msbA (Q8XXB6)
- Saccharophagus degradans (strain 2-40 / ATCC 43961 / DSM 17024): msbA (Q21NS8)
- Salmonella choleraesuis (strain SC-B67): msbA (Q57R14)
- Salmonella paratyphi A (strain ATCC 9150 / SARB42): msbA (Q5PGH0)
- Salmonella typhi: msbA (P63360)
- Salmonella typhimurium (strain LT2 / SGSC1412 / ATCC 700720): msbA (P63359)
- Shewanella denitrificans (strain OS217 / ATCC BAA-1090 / DSM 15013): msbA (Q12M46)
- Shewanella frigidimarina (strain NCIMB 400): msbA (Q080T2)
- Shewanella oneidensis (strain ATCC 700550 / JCM 31522 / CIP 106686 / LMG 19005 / NCIMB 14063 / MR-1): msbA (Q8EDF0)
- Shewanella sp. (strain MR-4): msbA (Q0HHH4)
- Shewanella sp. (strain MR-7): msbA (Q0HTS8)
- Shigella boydii serotype 4 (strain Sb227): msbA (Q31YT6)
- Shigella dysenteriae serotype 1 (strain Sd197): msbA (Q32E34)
- Shigella flexneri: msbA (Q83LP0)
- Shigella sonnei (strain Ss046): msbA (Q3Z3K7)
- Sodalis glossinidius (strain morsitans): msbA (Q2NUA5)
- Syntrophus aciditrophicus (strain SB): msbA (Q2LVL0)
- Thiobacillus denitrificans (strain ATCC 25259 / T1): msbA (Q3SFZ6)
- Vibrio cholerae serotype O1 (strain ATCC 39315 / El Tor Inaba N16961): msbA (Q9KQW9)
- Vibrio parahaemolyticus serotype O3:K6 (strain RIMD 2210633): msbA (Q87R16)
- Vibrio vulnificus (strain CMCP6): msbA (Q8DAV2)
- Vibrio vulnificus (strain YJ016): msbA (Q7MJ07)
- Wigglesworthia glossinidia brevipalpis: msbA (Q8D2U8)
- Xanthomonas campestris pv. campestris (strain 8004): msbA (Q4UV65)
- Xanthomonas campestris pv. campestris (strain ATCC 33913 / DSM 3586 / NCPPB 528 / LMG 568 / P 25): msbA (Q8P8W4)
- Xanthomonas citri pv. citri (strain 306): msbA (Q8PKS5)
- Xanthomonas euvesicatoria pv. vesicatoria (strain 85-10) (Xanthomonas campestris pv. vesicatoria): msbA (Q3BTC8)
- Xanthomonas oryzae pv. oryzae (strain KACC10331 / KXO85): msbA (Q5H0H0)
- Xanthomonas oryzae pv. oryzae (strain MAFF 311018): msbA (Q2P3E7)
- Xylella fastidiosa (strain 9a5c): msbA (Q9PEE7)
- Xylella fastidiosa (strain Temecula1 / ATCC 700964): msbA (Q87EF0)
- Yersinia pestis: msbA (Q8ZGA9)
- Yersinia pestis bv. Antiqua (strain Antiqua): msbA (Q1CA68)
- Yersinia pestis bv. Antiqua (strain Nepal516): msbA (Q1CGH0)
- Yersinia pseudotuberculosis serotype I (strain IP32953): msbA (Q66CI3)

This is EC 7.5.2.6, ABC-type lipid A-core oligosaccharide transporter.
Other names: ATP-dependent lipid A-core flippase; lipid flippase
Class: Translocases (EC 7.-.-.-) > Catalysing the translocation carbohydrates and their derivatives (EC 7.5.-.-) > Linked to the hydrolysis of a nucleoside triphosphate (EC 7.5.2.-)
Comments:
- An ATP-binding cassette (ABC) type transporter, characterized by the presence of two similar ATP-binding domains/proteins and two integral membrane domains/proteins.
- The enzyme, best characterized from the bacterium Escherichia coli, is located in the inner membrane and mediates the movement of lipid A attached to the core oligosaccharide from the cytoplasm to the periplasmic side of the inner membrane, an important step in the lipopolysaccharide biosynthetic pathway.
- Not to be confused with EC 7.5.2.5, which is implicated in the translocation of LPS from the inner membrane to the outer membrane and acts later in the process.
